Mitochondrial pathway: Selenoproteins
Species: Homo sapiens
Database: MitoCarta3.0 (Rath et al. 2021, PMID:33174596)
Parent terms: is a Detoxification

Members (5):
- GPX1 (glutathione peroxidase 1): (matrix)
- TXNRD1 (thioredoxin reductase 1)
- TXNRD2 (thioredoxin reductase 2): (matrix)
- GPX4 (glutathione peroxidase 4): (inner membrane)
- SELENOO (selenoprotein O): (matrix)
